A compound

Properties
  Formula: C25H40O6
  Exact mass: 436.2825
  Mol weight: 436.58

Classification
  Prodrugs [br08324.html]

Name of this compound: Simvastatin acid
KEGG compound C21581
Also called: Tenivastatin

Cross-references
  CAS: 121009-77-6
  PubChem: 340125642
  ChEBI: 169041
  PDB-CCD: SIM[PDBj]
